Reaction: ATP + 2-Dehydro-3-deoxy-D-gluconate <-> ADP + 6-Phospho-2-dehydro-3-deoxy-D-gluconate (SABIO-RK)

Cupriavidus necator: dehydrogluconokinase (EC 2.7.1.13), kguK (Q0K080). Source: 2-Ketogluconate Kinase from Cupriavidus necator H16: Purification, Characterization, and Exploration of Its Substrate Specificity (PMID 31261738).
  - 2-Dehydro-3-deoxy-D-gluconate + ATP => ADP + 6-Phospho-2-dehydro-3-deoxy-D-gluconate; cofactor Mg2+; rate law Michaelis-Menten; recombinant; pH 8, 25 °C; Km(2-Dehydro-3-deoxy-D-gluconate) 0.0014 ± 0.0002 M, kcat 10.2 ± 0.5 s^-1, kcat/Km(2-Dehydro-3-deoxy-D-gluconate) 7370 ± 970 M^-1 s^-1, concentration(ATP) 0.00125 M, Vmax 0.0003033 ± 1.5e-05 mol s^-1 g^-1, concentration(2-Dehydro-3-deoxy-D-gluconate) 0 to 0.005 M, concentration(Mg2+) 0.005 M, concentration(unknown compound) 0.0015 mg/ml